A model describing the role of the Notch signaling in keeping the balance between proliferation and differentiation during lens development
The Notch Signaling Pathway Controls the Size of the Ocular Lens by Directly Suppressing p57Kip2 Expression  . Junling Jia, et al. Mol Cell Biol. 2007 Oct;27(20):7236-7247. PMC2168910, F10

Automatic matches of the figure's words to Homo sapiens gene names (unchecked): NOTCH3, NOTCH2, NOTCH1, NOTCH4, JAG1, HEY1
